Irreversible repolarization of tumour‐associated macrophages by low‐Pi stress inhibits the progression of hepatocellular carcinoma
Irreversible repolarization of tumour‐associated macrophages by low‐Pi stress inhibits the progression of hepatocellular carcinoma. Yang‐feng Lv, et al. J Cell Mol Med. 2023 Oct;27(19):2906-2921. PMC10538272, F5

The mechanism of Pi stress‐mediated tumour inhibition. Pi stress blocks the Stat3 and Stat6 signalling pathways of macrophages and activates the NF‐кB signalling pathway of macrophages, together reprogramming TAMs to the M1 phenotype and increasing CD4+ T and CD8+ T‐cell infiltration. Low‐Pi stress simultaneously inhibits Treg cells, contributing to CD4+ T and CD8+ T‐cell activation and tumour suppression.

Automatic matches of the figure's words to Homo sapiens gene names (unchecked): MYD88, MT-CO2, CCR7, TNF, CD4, CCL17
